Pathway: UDP-N-acetyl-alpha-D-glucosamine biosynthesis
Organism: Campylobacter jejuni (strain RM1221)

Class: Nucleotide-sugar biosynthesis

Sub-pathway: N-acetyl-alpha-D-glucosamine 1-phosphate from alpha-D-glucosamine 6-phosphate (route II)
Step 2 of 2: Bifunctional protein GlmU, gene glmU (CJE0908), UniProt Q5HUX5, EC 2.7.7.23, 2.3.1.157
  alpha-D-glucosamine 1-phosphate + acetyl-CoA = N-acetyl-alpha-D-glucosamine 1-phosphate + CoA + H(+) [RHEA:13725]
  N-acetyl-alpha-D-glucosamine 1-phosphate + UTP + H(+) = UDP-N-acetyl-alpha-D-glucosamine + diphosphate [RHEA:13509]
  Cofactors: Mg(2+)
  Location: Cytoplasm
  Evidence for the pathway: by sequence model

Sub-pathway: UDP-N-acetyl-alpha-D-glucosamine from N-acetyl-alpha-D-glucosamine 1-phosphate
Step 1 of 1: Bifunctional protein GlmU, gene glmU (CJE0908), UniProt Q5HUX5, EC 2.7.7.23, 2.3.1.157
  alpha-D-glucosamine 1-phosphate + acetyl-CoA = N-acetyl-alpha-D-glucosamine 1-phosphate + CoA + H(+) [RHEA:13725]
  N-acetyl-alpha-D-glucosamine 1-phosphate + UTP + H(+) = UDP-N-acetyl-alpha-D-glucosamine + diphosphate [RHEA:13509]
  Cofactors: Mg(2+)
  Location: Cytoplasm
  Function: Catalyzes the last two sequential reactions in the de novo biosynthetic pathway for UDP-N-acetylglucosamine (UDP-GlcNAc). The C-terminal domain catalyzes the transfer of acetyl group from acetyl coenzyme A to glucosamine-1-phosphate (GlcN-1-P) to produce N-acetylglucosamine-1-phosphate (GlcNAc-1-P), which is converted into UDP-GlcNAc by the transfer of uridine 5-monophosphate (from uridine 5-triphosphate), a reaction catalyzed by the N-terminal domain.
  Evidence for the pathway: by sequence model
